EC 5.1.1.15: 2-aminohexano-6-lactam racemase (BRENDA) (part 2 of 2)
Reaction: (S)-2-aminohexano-6-lactam = (R)-2-aminohexano-6-lactam

Localisation:
- cytoplasm; Achromobacter obae, Ensifer sp. 23-3 [Ahmed 1983a, Matsui 2017]

Variants:
- L293C (the promiscuous AAER activity of this enzyme towards L-phenylalanine methyl ester is improved 3.7fold. The mutant is less susceptible to inhibition, with 15% loss of activity at the highest tested substrate concentration, versus 63% loss of activity for wild type enzyme); Brucella anthropi [Frese 2018]
- L293C/D210A (inactive mutant enzyme); Brucella anthropi [Frese 2018]

Subunits:
- x * 45000, recombinant His-tagged enzyme, SDS-PAGE; Achromobacter obae [Payoungkiattikun 2017]
- x * 47400, recombinant His-tagged enzyme, SDS-PAGE; Citreicella sp. SE45 [Payoungkiattikun 2017]
- monomer (1 * 45000, native enzyme, SDS-PAGE); Ensifer sp. 23-3 [Matsui 2017]
- monomer (1 * 49000, SDS-PAGE); Achromobacter obae [Ahmed 1982, Ahmed 1983a]

Molecular weight:
- 49000 Da (1 * 49000, SDS-PAGE); Achromobacter obae [Ahmed 1982, Ahmed 1983a]
- 49800 Da (native enzyme, gel filtration); Ensifer sp. 23-3 [Matsui 2017]
- 51000 Da (gel filtration); Achromobacter obae [Ahmed 1982, Ahmed 1983a]

pH optimum:
- 10; Citreicella sp. SE45 [Payoungkiattikun 2017]
- 10 (L-alpha-amino-beta-thio-epsilon-caprolactam); Achromobacter obae [Ahmed 1984]
- 7 (L-alpha-amino-delta-valerolactam); Achromobacter obae [Ahmed 1983b]
- 7 (assay at); Brucella anthropi, Glutamicibacter nicotianae, Achromobacter obae, Sinorhizobium medicae, Sinorhizobium meliloti, Janibacter sp. HTCC2649, Mesorhizobium opportunistum, Mycolicibacterium vanbaalenii [Payoungkiattikun 2015]
- 7.5 (assay at); Citreicella sp. SE45, Achromobacter obae [Payoungkiattikun 2015, Payoungkiattikun 2017]
- 7.5 (highest conversion); Achromobacter obae [Yamaguchi 2007]
- 8 (assay at); Brucella anthropi [Payoungkiattikun 2015]
- 8-9; Ensifer sp. 23-3 [Matsui 2017]
- 8.8 (D-alpha-amino-epsilon-caprolactam); Achromobacter obae [Ahmed 1983a]
- 8.8 (L-alpha-amino-epsilon-caprolactam); Achromobacter obae [Ahmed 1984, Ahmed 1983a]
- 9 (L-alpha-amino-epsilon-caprolactam); Achromobacter obae [Ahmed 1982]

pH range:
- 4.5-12 (active in a broad pH range, with more than 80 % activity in the pH range of pH 7.5-11.0, maximal activity at pH 10.0); Citreicella sp. SE45 [Payoungkiattikun 2017]
- 5.5-10.5 (over 50% of maximal activity); Ensifer sp. 23-3 [Matsui 2017]
- 6-8 (pH 6.0: about 60% of maximal activity, pH 8.0: about 50% of maximal activity, L-alpha-amino-delta-valerolactam); Achromobacter obae [Ahmed 1983b]
- 6-9.5 (pH 6.0: about 40% of maximal activity, pH 9.5: about 60% of maximal activity, L-alpha-amino-beta-thio-epsilon-caprolactam); Achromobacter obae [Ahmed 1983b]
- 6.5-9.2 (the effect of pH on D- or L-alanine production from L- or D-alanine amide with D-aminopeptidase or L-Aminoacid amide hydrolase in the presence of ACL racemase is investigated. Racemization is performed by ACL racemase at pH values of 6.5 to 9.2, and the maximum rate of conversion is found at pH 7.5 and at a temperature of around 45°C); Achromobacter obae [Yamaguchi 2007]
- 7-9.8 (L-alpha-amino-beta-thio-epsilon-caprolactam); Achromobacter obae [Ahmed 1984]
- 8-9; Achromobacter obae [Crosby 1991]

Temperature optimum:
- 30 °C (assay at); Brucella anthropi, Glutamicibacter nicotianae, Achromobacter obae, Sinorhizobium medicae, Sinorhizobium meliloti, Janibacter sp. HTCC2649, Mesorhizobium opportunistum, Mycolicibacterium vanbaalenii, Citreicella sp. SE45 [Payoungkiattikun 2015, Payoungkiattikun 2017]
- 40 °C; Achromobacter obae [Crosby 1991]
- 45 °C (maximum conversion rate); Achromobacter obae [Yamaguchi 2007]
- 65-70 °C; Ensifer sp. 23-3 [Matsui 2017]
- 70 °C; Citreicella sp. SE45 [Payoungkiattikun 2017]

Temperature range:
- 20-90 °C (recombinant enzyme, activity range, enzyme activity rapidly increases between 40°C and 60°C and reaches its maximum at 70°C, above 70°C, the enzyme activity declines); Citreicella sp. SE45 [Payoungkiattikun 2017]
- 30-95 °C (50% of maximal activity at 30°C, about 40% at 90°C, and 20% at 95°C); Ensifer sp. 23-3 [Matsui 2017]

pH stability:
- 10 (purified recombinant enzyme, 30°C, 30 min, about 60% activity remaining); Ensifer sp. 23-3 [Matsui 2017]
- 11 (purified recombinant enzyme, 30°C, 30 min, inactivation); Ensifer sp. 23-3 [Matsui 2017]
- 4.5 (purified recombinant enzyme, 30°C, 30 min, inactivation); Ensifer sp. 23-3 [Matsui 2017]
- 5 (purified recombinant enzyme, 30°C, 30 min, about 60% activity remaining); Ensifer sp. 23-3 [Matsui 2017]
- 5.5-9 (purified recombinant enzyme, 30°C, 30 min, over 80% activity remaining); Ensifer sp. 23-3 [Matsui 2017]
- 6-10 (purified recombinant His-tagged enzyme, highly stable after 1 h incubation at 4°C, not stable under acidic conditions); Citreicella sp. SE45 [Payoungkiattikun 2017]
- 6-9 (at 25°C, 20 min, stable); Achromobacter obae [Ahmed 1983a]
- 9 (purified recombinant enzyme, 30°C, 30 min, about 75% activity remaining); Ensifer sp. 23-3 [Matsui 2017]

Thermal stability:
- 30-60 °C (purified recombinant enzyme, pH 7.0, 30 min, 90% and more activity remaining); Ensifer sp. 23-3 [Matsui 2017]
- 50 °C (purified recombinant His-tagged enzyme, the enzyme retains more than 90% of its activity after being incubated at 50°C for 50 min, and enzyme activity significantly decreases at temperatures greater than 50°C); Citreicella sp. SE45 [Payoungkiattikun 2017]
- 60 °C (pH 7.2, 20 min, stable); Achromobacter obae [Ahmed 1983a]
- 65 °C (pH 7.2, 20 min, 5% loss of activity); Achromobacter obae [Ahmed 1983a]
- 65 °C (purified recombinant enzyme, pH 7.0, 30 min, 70% activity remaining); Ensifer sp. 23-3 [Matsui 2017]
- 70 °C (pH 7.2, 20 min, 15% loss of activity); Achromobacter obae [Ahmed 1983a]
- 70 °C (purified recombinant enzyme, pH 7.0, 30 min, 30% activity remaining); Ensifer sp. 23-3 [Matsui 2017]
- 75 °C (pH 7.2, 20 min, 40% loss of activity); Achromobacter obae [Ahmed 1983a]
- 75 °C (purified recombinant enzyme, pH 7.0, 30 min, 10% activity remaining); Ensifer sp. 23-3 [Matsui 2017]
- 80 °C (pH 7.2, 20 min, 25% loss of activity); Achromobacter obae [Ahmed 1983a]
- 80 °C (purified recombinant enzyme, pH 7.0, 30 min, inactivation); Ensifer sp. 23-3 [Matsui 2017]

Stability:
- freezing inactivates, particularly in dilute solution of less than 1 mg/ml; Achromobacter obae [Ahmed 1982, Ahmed 1983a]

Storage:
- -20°C, 0.25 M sucrose, 10 mM potassium phosphate buffer, pH 7.3, 0.02 mM pyridoxal 5'-phosphate, 0.01% 2-mercaptoethanol, protein concentration: more than 0.3%, stable for at least 6 months; Achromobacter obae [Ahmed 1983a]
- -20°C, 0.25 M sucrose, enzyme concentration above 3 mg protein/ml, stable for at least 6 months; Achromobacter obae [Ahmed 1982]
- 20°C, 0.25 M sucrose, enzyme retains approximately 90% of its initial activity after storage for 4 months; Achromobacter obae [Ahmed 1983a]

Crystal structure:
- at 20°C using the hanging-drop vapor diffusion method, crystal structures of native and epsilon-caprolactam complexed ACLR are solved at 2.21 and 2.40 Å indicating the catalytic residue as Tyr137; Achromobacter obae [Okazaki 2009]
- the structure of the enzyme is determined to a resolution of 1.87 A; Brucella anthropi [Frese 2018]

Cloning:
- ACL racemase from Achromobacter obae is expressed in Escherichia coli, 300 U/liter culture; Achromobacter obae [Yamaguchi 2007]
- DNA and amino acid sequence determination and analysis, sequence comparisons and phylogenetic tree, recombinant expression of His-tagged enzyme in Escherichia coli strain BL21(DE3); Ensifer sp. 23-3 [Matsui 2017]
- expressed in Escherichia coli BL21(DE3) cells; Achromobacter obae [Okazaki 2009]
- expression in Escherichia coli; Achromobacter obae [Asano 2005]
- gene ABI14443, sequence comparisons, recombinant expression of codon-optimized His-tagged enzyme in Escherichia coli strain BL21, subcloning in Escherichia coli strain JM109; Brucella anthropi [Payoungkiattikun 2015]
- gene ACLR or Oant_4493, sequence comparisons, recombinant expression of codon-optimized His-tagged enzyme in Escherichia coli strain BL21, subcloning in Escherichia coli strain JM109; Brucella anthropi [Payoungkiattikun 2015]
- gene ACLR or Smed_5339, sequence comparisons, recombinant expression of codon-optimized His-tagged enzyme in Escherichia coli strain BL21, subcloning in Escherichia coli strain JM109; Sinorhizobium medicae [Payoungkiattikun 2015]
- gene ACLR, sequence comparisons, recombinant expression of codon-optimized His-tagged enzyme in Escherichia coli strain BL21, subcloning in Escherichia coli strain JM109; Achromobacter obae [Payoungkiattikun 2015]
- gene CSE45_2055, sequence comparisons, recombinant expression of codon-optimized His-tagged enzyme in Escherichia coli strain BL21(DE3), subcloning in Escherichia coli strain JM109; Achromobacter obae, Citreicella sp. SE45 [Payoungkiattikun 2017]
- gene CSE45_2055, sequence comparisons, recombinant expression of codon-optimized His-tagged enzyme in Escherichia coli strain BL21, subcloning in Escherichia coli strain JM109; Glutamicibacter nicotianae, Citreicella sp. SE45 [Payoungkiattikun 2015]
- gene JNB_04915, sequence comparisons, recombinant expression of codon-optimized His-tagged enzyme in Escherichia coli strain BL21, subcloning in Escherichia coli strain JM109; Janibacter sp. HTCC2649 [Payoungkiattikun 2015]
- gene Mesop_2670, sequence comparisons, recombinant expression of codon-optimized His-tagged enzyme in Escherichia coli strain BL21, subcloning in Escherichia coli strain JM109; Mesorhizobium opportunistum [Payoungkiattikun 2015]
- gene Mvan_2918, sequence comparisons, recombinant expression of codon-optimized His-tagged enzyme in Escherichia coli strain BL21, subcloning in Escherichia coli strain JM109; Mycolicibacterium vanbaalenii [Payoungkiattikun 2015]
- gene SM0020_01805, sequence comparisons, recombinant expression of codon-optimized His-tagged enzyme in Escherichia coli strain BL21, subcloning in Escherichia coli strain JM109; Sinorhizobium meliloti [Payoungkiattikun 2015]
- gene SMc02413, sequence comparisons, recombinant expression of codon-optimized His-tagged enzyme in Escherichia coli strain BL21, subcloning in Escherichia coli strain JM109; Sinorhizobium meliloti [Payoungkiattikun 2015]

Purification:
- ACL racemase is purified from Escherichia coli JM109/pACL60; Achromobacter obae [Yamaguchi 2007]
- native enzyme by several steps of ion exchange and hydrophobic interaction chromatography, dialysis, ultrafiltration, and gel filtration, recombinant His-tagged enzyme 31.9fold from Escherichia coli strain BL21(DE3) by nickel affinity chromatography to homogeneity; Ensifer sp. 23-3 [Matsui 2017]
- partial; Achromobacter obae [Fukumura 1977]
- recombinant; Achromobacter obae [Asano 2005]
- recombinant His-tagged enzyme 129fold from Escherichia coli strain BL21(DE3) by nickel affinity chromatography and dialysis; Citreicella sp. SE45 [Payoungkiattikun 2017]
- recombinant His-tagged enzyme 27.9fold from Escherichia coli strain BL21(DE3) by heat treatment, nickel affinity chromatography, and dialysis; Achromobacter obae [Payoungkiattikun 2017]
- recombinant His-tagged enzyme from Escherichia coli strain BL21 by nickel affinity chromatography and dialysis; Brucella anthropi, Glutamicibacter nicotianae, Achromobacter obae, Sinorhizobium medicae, Sinorhizobium meliloti, Janibacter sp. HTCC2649, Mesorhizobium opportunistum, Mycolicibacterium vanbaalenii, Citreicella sp. SE45 [Payoungkiattikun 2015]
- using Ni Sepharose highperformance (Amersham) and anion-exchange chromatography (HiTrapQFF); Achromobacter obae [Okazaki 2009]

Application:
- synthesis (Achromobacter obae which produces alpha-amino-epsilon-caprolactam racemase, is utilized in industry to produce L-Lys from DL-alpha-amino-epsilon-caprolactam with a high yield in the presence of Cryptococcus laurentii, an L-alpha-amino-epsilon caprolactamase producing yeast); Achromobacter obae [Ahmed 1983b]
- synthesis (production of DL-alpha-amino-beta-caprolactam as nutrient and food supplement); Achromobacter obae [Crosby 1991]
- synthesis (the enzyme might be useful for applications in dynamic kinetic resolution for D- or L-amino acid production); Brucella anthropi, Glutamicibacter nicotianae, Achromobacter obae, Sinorhizobium medicae, Sinorhizobium meliloti, Janibacter sp. HTCC2649, Mesorhizobium opportunistum, Mycolicibacterium vanbaalenii, Citreicella sp. SE45 [Payoungkiattikun 2015, Payoungkiattikun 2017]

Names used:
- cf. EC 5.1.1.10; Brucella anthropi, Glutamicibacter nicotianae, Achromobacter obae, Sinorhizobium meliloti, Janibacter sp. HTCC2649, Mesorhizobium opportunistum, Mycolicibacterium vanbaalenii, Citreicella sp. SE45 [Payoungkiattikun 2015, Payoungkiattikun 2017]
- ACL racemase; Achromobacter obae, Brucella anthropi, Glutamicibacter nicotianae, Sinorhizobium medicae, Sinorhizobium meliloti, Janibacter sp. HTCC2649, Mesorhizobium opportunistum, Mycolicibacterium vanbaalenii, Citreicella sp. SE45, Ensifer sp. 23-3 [Asano 2005, Yamaguchi 2007, Payoungkiattikun 2015, Matsui 2017, Payoungkiattikun 2017]
- ACLR; Achromobacter obae, Ensifer sp. 23-3, Citreicella sp. SE45, Brucella anthropi [Okazaki 2009, Matsui 2017, Payoungkiattikun 2017, Frese 2018]
- alpha-amino epsilon-caprolactam racemase; Brucella anthropi [Frese 2018]
- alpha-Amino-epsilon-caprolactam racemase; Achromobacter obae, Brucella anthropi, Glutamicibacter nicotianae, Sinorhizobium medicae, Sinorhizobium meliloti, Janibacter sp. HTCC2649, Mesorhizobium opportunistum, Mycolicibacterium vanbaalenii, Citreicella sp. SE45, Ensifer sp. 23-3 [Yamaguchi 2007, Okazaki 2009, Payoungkiattikun 2015, Matsui 2017, Payoungkiattikun 2017]
- Aminocaprolactam racemase; Brucella anthropi [Frese 2018]
- moe (cf. EC 5.1.1.10); Sinorhizobium medicae [Payoungkiattikun 2015]
- SMc02413; Sinorhizobium meliloti [Payoungkiattikun 2015]

References:
[Ahmed 1984] Ahmed, S.A.; Esaki, N.; Tanaka, H.; Soda, K. L-alpha-Amino-beta-thio-epsilon-caprolactam, a new sulfur-containing substrate for alpha-amino-epsilon-caprolactam racemase (1984), FEBS Lett., 174, 76-79.
[Ahmed 1982] Ahmed, S.A.; Esaki, N.; Soda, K. Purification and properties of alpha-amino-epsilon-caprolactam racemase from Achromobacter obae (1982), FEBS Lett., 150, 370-374.
[Ahmed 1983a] Ahmed, S.A.; Esaki, N.; Tanaka, H.; Soda, K. Properties of alpha-amino-epsilon-caprolactam racemase from Achromobacter obae (1983), Agric. Biol. Chem., 47, 1887-1893.
[Ahmed 1983b] Ahmed, S.A.; Esaki, N.; Tanaka, H.; Soda, K. Racemization of alpha-amino-delta-valerolactam catalyzed by alpha-amino-epsilon-caprolactam racemase from Achromobacter obae (1983), Agric. Biol. Chem., 47, 1149-1150.
[Fukumura 1977] Fukumura, T. Partial purification and some properties of alpha-amino-epsilon-caprolactam-racemizing enzyme from Achromobacter obae (1977), Agric. Biol. Chem., 41, 1509-1510.
[Crosby 1991] Crosby, J. Synthesis of optically active compounds: A large scale perspective (1991), Tetrahedron, 47, 4789-4846.
[Asano 2005] Asano, Y.; Yamaguchi, S. Dynamic kinetic resolution of amino acid amide catalyzed by D-aminopeptidase and alpha-amino-epsilon-caprolactam racemase (2005), J. Am. Chem. Soc., 127, 7696-7697.
[Yamaguchi 2007] Yamaguchi, S.; Komeda, H.; Asano, Y. New enzymatic method of chiral amino acid synthesis by dynamic kinetic resolution of amino acid amides: use of stereoselective amino acid amidases in the presence of alpha-amino-epsilon-caprolactam racemase (2007), Appl. Environ. Microbiol., 73, 5370-5373.
[Okazaki 2009] Okazaki, S.; Suzuki, A.; Mizushima, T.; Kawano, T.; Komeda, H.; Asano, Y.; Yamane, T. The novel structure of a pyridoxal 5-phosphate-dependent fold-type I racemase, alpha-amino-epsilon-caprolactam racemase from Achromobacter obae (2009), Biochemistry, 48, 941-950.
[Payoungkiattikun 2015] Payoungkiattikun, W.; Okazaki, S.; Nakano, S.; Ina, A.; H-Kittikun, A.; Asano, Y. In silico identification for alpha-amino-epsilon-caprolactam racemases by using information on the structure and function relationship (2015), Appl. Biochem. Biotechnol., 176, 1303-1314 .
[Matsui 2017] Matsui, D.; Fuhshuku, K.I.; Nagamori, S.; Takata, M.; Asano, Y. Isolation and characterization of racemase from Ensifer sp. 23-3 that acts on alpha-aminolactams and alpha-amino acid amides (2017), J. Ind. Microbiol. Biotechnol., 44, 1503-1510 .
[Payoungkiattikun 2017] Payoungkiattikun, W.; Okazaki, S.; Ina, A.; H-Kittikun, A.; Asano, Y. Characterization of an alpha-amino-epsilon-caprolactam racemase with broad substrate specificity from Citreicella sp. SE45 (2017), J. Ind. Microbiol. Biotechnol., 44, 677-685 .
[Frese 2018] Frese, A.; Barrass, S.V.; Sutton, P.W.; Adams, J.P.; Grogan, G. An aminocaprolactam racemase from Ochrobactrum anthropi with promiscuous amino acid ester racemase activity (2018), ChemBioChem, 19, 1711-1715.